Organism: Paramecium tetraurelia

Sub-pathway: AMP from IMP
Step 1 of 2: Adenylosuccinate synthetase, gene GSPATT00004603001, UniProt A0BD92, EC 6.3.4.4
  IMP + L-aspartate + GTP = N(6)-(1,2-dicarboxyethyl)-AMP + GDP + phosphate + 2 H(+) [RHEA:15753]
  Cofactors: Mg(2+)
  Location: Cytoplasm
  Function: Plays an important role in the de novo pathway and in the salvage pathway of purine nucleotide biosynthesis. Catalyzes the first committed step in the biosynthesis of AMP from IMP (By similarity).
  Evidence for the pathway: by sequence model

Pathway: AMP biosynthesis via de novo pathway (purine metabolism) in Paramecium tetraurelia.
